Arsenites
Rattus norvegicus, Comparative Toxicogenomics Database, MeSH D018053

Interactions in context:
- Arsenites results in increased expression of and results in increased activity of ALAD protein (PMID 11778665)
- AS3MT protein results in increased susceptibility to Arsenites (PMID 19411561)
- [AS3MT protein results in increased susceptibility to Arsenites] which affects the expression of CDC45 mRNA (PMID 19411561)
- [AS3MT protein results in increased susceptibility to Arsenites] which affects the expression of CHAF1A mRNA (PMID 19411561)
- [AS3MT protein results in increased susceptibility to Arsenites] which affects the expression of MCM2 mRNA (PMID 19411561)
- [AS3MT protein results in increased susceptibility to Arsenites] which affects the expression of PCNA mRNA (PMID 19411561)
- [AS3MT protein results in increased susceptibility to Arsenites] which affects the expression of POLA2 mRNA (PMID 19411561)
